MNXR192187: chlorophyllase

Reaction: chlorophyllide a (MNXM1108184) + H(+) (MNXM1) + phytol (MNXM2712) = chlorophyll a (MNXM1108240) + H2O (WATER)
Mass and charge balanced.
EC numbers: 3.1.1.14 (chlorophyllase)

The same reaction in each source database:
- Rhea 38011: chlorophyll a + H2O = phytol + chlorophyllide a + H(+)
